Curated chemical-gene interactions, Comparative Toxicogenomics Database (part 1 of 6)
Organism: Homo sapiens

The compound results in increased expression of mRNA:
- ACAA2, ACADS, ACOT12, AGPAT2, APOA5, CD36, CYP2E1, GPAT3, HADHA, HADHB, PCK1 (PMID 30611723)
- ACACA, FASN, NFKB1, PASK, PPARA, SCD, SREBF1 (PMID 26539118)
- ACTA2, COL1A1, FAS, PDGFB, TIMP1 (PMID 32918399)
- APOA4, FABP4, PDK4, PLIN1 (PMID 26739624)
- CPT1A, PLIN2, PLIN4 (PMID 24534255)
- CYP2A6, NFE2L2 (PMID 28555106)
- GREB1, SLC27A2 (PMID 38191086)
- IL6, PTGS2 (PMID 26634892)
- PPARD, PPARG (PMID 11172467)
- ABCG2 (PMID 22819932)
- ACAD9 (PMID 31340670)
- CYP1A1 (PMID 31730885)
- SLC2A2 (PMID 12048068)
- TNF (PMID 23348005)

The compound results in decreased expression of mRNA:
- ACOX2, APOB, CYP1A2, CYP2B6, CYP3A4, FABP1, IL6, LPIN3, MTTP, NR0B2, NR1H4, PECR, SCD, SCD5 (PMID 30611723)
- CPT1A, LIPC (PMID 32918399)
- EDN1, NOS3 (PMID 16895544)
- PPARA, SREBF1 (PMID 15949695)
- ABCG1 (PMID 16730733)
- ACLY (PMID 31340670)
- AKT1 (PMID 26539118)
- ALDH1A1 (PMID 26739624)
- PPARA (PMID 23603006)
- SOD1 (PMID 26634892)
- THRSP (PMID 24534255)

The compound results in increased expression of protein:
- CXCL8, TNF (PMID 23348005)
- CYP2A6, NFE2L2 (PMID 28555106)
- IL6, TGFB1 (PMID 32918399)
- PASK, SREBF1 (PMID 26539118)
- ACACA (PMID 36529352)
- APOB (PMID 12048068)
- CYP1A1 (PMID 31730885)
- PLIN2 (PMID 38092172)
- PPARA (PMID 27996362)
- PPARG (PMID 11172467)
- SQSTM1 (PMID 36273635)

The compound results in decreased expression of protein:
- IRS2, PINK1, PRKN (PMID 36592823)
- PPARA, SREBF1 (PMID 23603006)
- ABCG1 (PMID 16730733)
- AKR7L (PMID 37117602)
- CYP3A4 (PMID 26739624)
- E2F1 (PMID 16027227)
- EDN1 (PMID 16895544)

The compound results in increased phosphorylation of protein:
- MLKL, RIPK1, RIPK3 (PMID 36273635)
- ABCA1 (PMID 16118212)
- EGFR (PMID 27447558)

The compound results in decreased phosphorylation of protein:
- AKT1, GSK3B, INSR (PMID 25536389)
- RB1 (PMID 16027227)

The compound results in increased secretion of protein:
- CXCL8, IL6, TNF (PMID 26539118)
- HAVCR1 (PMID 31686351)

The compound results in decreased secretion of protein:
- ALB (PMID 23348005)
- IL10 (PMID 26539118)
- SOD1 (PMID 27996362)

The compound results in decreased activity of protein:
- CAT (PMID 23348005)
- PON1 (PMID 15375178)
- SIRT1 (PMID 25536389)

The compound results in increased cleavage of protein:
- CASP3 (PMID 36273635)
- PARP1 (PMID 21132278)

The compound binds to protein:
- PPARA (PMID 35752307)
- PPARG (PMID 24998974)

The compound results in increased degradation of protein:
- ABCA1 (PMID 16118212)

The compound affects the phosphorylation of protein:
- DNM1L (PMID 36273635)

The compound results in increased activity of protein:
- PARP1 (PMID 25536389)

The compound results in decreased susceptibility to protein:
- TNF (PMID 22683933)

The compound affects the localization of protein:
- YAP1 (PMID 37117602)

Interactions in context:
- the compound inhibits the reaction [APOA1 protein affects the reaction [ABCA1 protein results in increased transport of Cholesterol]] (PMID 16118212)
- the compound inhibits the reaction [APOA1 protein affects the reaction [ABCA1 protein results in increased transport of Phospholipids]] (PMID 16118212)
- [Palmitic Acid co-treated with the compound] affects the expression of ABCA1 mRNA (PMID 30547786)
- [Palmitic Acid co-treated with the compound co-treated with TNF protein] affects the expression of ABCA1 mRNA (PMID 30547786)
- [Palmitic Acid co-treated with the compound] results in decreased expression of ABCA1 mRNA (PMID 38953992)
- [Farnesol analog co-treated with the compound] results in increased expression of ACAA1 mRNA (PMID 30611723)
- [GW 7647 co-treated with the compound] results in increased expression of ACAA1 mRNA (PMID 30611723)
- [6-(4-chlorophenyl)imidazo(2,1-b)(1,3)thiazole-5-carbaldehyde O-(3,4-dichlorobenzyl)oxime co-treated with the compound] results in increased expression of ACAA2 mRNA (PMID 30611723)
- [Farnesol analog co-treated with the compound] results in increased expression of ACAA2 mRNA (PMID 30611723)
- [GW 4064 co-treated with the compound] results in decreased expression of ACAA2 mRNA (PMID 30611723)
- [GW 7647 co-treated with the compound] results in increased expression of ACAA2 mRNA (PMID 30611723)
- [6-(4-chlorophenyl)imidazo(2,1-b)(1,3)thiazole-5-carbaldehyde O-(3,4-dichlorobenzyl)oxime co-treated with the compound] results in decreased expression of ACACA mRNA (PMID 30611723)
- cyhalothrin promotes the reaction [the compound results in increased expression of ACACA protein] (PMID 36529352)
- Escin inhibits the reaction [[Palmitic Acid co-treated with the compound] results in increased expression of ACACA mRNA] (PMID 36905866)
- [GW 4064 co-treated with the compound] results in decreased expression of ACACA mRNA (PMID 30611723)
- nuciferine inhibits the reaction [the compound results in increased expression of ACACA mRNA] (PMID 26539118)
- [Palmitic Acid co-treated with the compound] results in increased expression of ACACA mRNA (PMID 36905866)
- PASK protein promotes the reaction [the compound results in increased expression of ACACA mRNA] (PMID 26539118)
- [6-(4-chlorophenyl)imidazo(2,1-b)(1,3)thiazole-5-carbaldehyde O-(3,4-dichlorobenzyl)oxime co-treated with the compound] results in decreased expression of ACACB mRNA (PMID 30611723)
- [GW 4064 co-treated with the compound] results in decreased expression of ACACB mRNA (PMID 30611723)
- [Vehicle Emissions results in increased abundance of Particulate Matter] inhibits the reaction [the compound results in increased expression of ACAD9 mRNA] (PMID 31340670)
- [GW 4064 co-treated with the compound] results in decreased expression of ACADL mRNA (PMID 30611723)
- [GW 7647 co-treated with the compound] results in decreased expression of ACADL mRNA (PMID 30611723)
- [Farnesol analog co-treated with the compound] results in increased expression of ACADM mRNA (PMID 30611723)
- [GW 4064 co-treated with the compound] results in decreased expression of ACADM mRNA (PMID 30611723)
- [6-(4-chlorophenyl)imidazo(2,1-b)(1,3)thiazole-5-carbaldehyde O-(3,4-dichlorobenzyl)oxime co-treated with the compound] results in increased expression of ACADS mRNA (PMID 30611723)
- [Farnesol analog co-treated with the compound] results in increased expression of ACADS mRNA (PMID 30611723)
- [GW 4064 co-treated with the compound] results in decreased expression of ACADS mRNA (PMID 30611723)
- [GW 7647 co-treated with the compound] results in increased expression of ACADS mRNA (PMID 30611723)
- [GW 4064 co-treated with the compound] results in decreased expression of ACADVL mRNA (PMID 30611723)
- [GW 7647 co-treated with the compound] results in increased expression of ACADVL mRNA (PMID 30611723)
- [6-(4-chlorophenyl)imidazo(2,1-b)(1,3)thiazole-5-carbaldehyde O-(3,4-dichlorobenzyl)oxime co-treated with the compound] results in increased expression of ACAT1 mRNA (PMID 30611723)
- [GW 4064 co-treated with the compound] results in decreased expression of ACAT1 mRNA (PMID 30611723)
- [6-(4-chlorophenyl)imidazo(2,1-b)(1,3)thiazole-5-carbaldehyde O-(3,4-dichlorobenzyl)oxime co-treated with the compound] results in increased expression of ACAT2 mRNA (PMID 30611723)
- [GW 4064 co-treated with the compound] results in decreased expression of ACAT2 mRNA (PMID 30611723)
- [GW 4064 co-treated with the compound] results in decreased expression of ACLY mRNA (PMID 30611723)
- [[Vehicle Emissions results in increased abundance of Particulate Matter] which co-treated with the compound] results in decreased expression of ACLY mRNA (PMID 31340670)
- [Farnesol analog co-treated with the compound] results in increased expression of ACOT1 mRNA (PMID 30611723)
- [GW 4064 co-treated with the compound] results in decreased expression of ACOT1 mRNA (PMID 30611723)
- [6-(4-chlorophenyl)imidazo(2,1-b)(1,3)thiazole-5-carbaldehyde O-(3,4-dichlorobenzyl)oxime co-treated with the compound] results in increased expression of ACOT12 mRNA (PMID 30611723)
- [Farnesol analog co-treated with the compound] results in increased expression of ACOT12 mRNA (PMID 30611723)
- [GW 4064 co-treated with the compound] results in decreased expression of ACOT12 mRNA (PMID 30611723)
- [GW 7647 co-treated with the compound] results in increased expression of ACOT12 mRNA (PMID 30611723)
- [6-(4-chlorophenyl)imidazo(2,1-b)(1,3)thiazole-5-carbaldehyde O-(3,4-dichlorobenzyl)oxime co-treated with the compound] results in increased expression of ACOT4 mRNA (PMID 30611723)
- [GW 4064 co-treated with the compound] results in decreased expression of ACOT4 mRNA (PMID 30611723)
- [GW 7647 co-treated with the compound] results in increased expression of ACOT4 mRNA (PMID 30611723)
- [6-(4-chlorophenyl)imidazo(2,1-b)(1,3)thiazole-5-carbaldehyde O-(3,4-dichlorobenzyl)oxime co-treated with the compound] results in increased expression of ACOT6 mRNA (PMID 30611723)
- [Farnesol analog co-treated with the compound] results in decreased expression of ACOT6 mRNA (PMID 30611723)
- [GW 4064 co-treated with the compound] results in decreased expression of ACOT6 mRNA (PMID 30611723)
- [6-(4-chlorophenyl)imidazo(2,1-b)(1,3)thiazole-5-carbaldehyde O-(3,4-dichlorobenzyl)oxime co-treated with the compound] results in increased expression of ACOT7 mRNA (PMID 30611723)
- [GW 4064 co-treated with the compound] results in decreased expression of ACOT7 mRNA (PMID 30611723)
- [6-(4-chlorophenyl)imidazo(2,1-b)(1,3)thiazole-5-carbaldehyde O-(3,4-dichlorobenzyl)oxime co-treated with the compound] results in decreased expression of ACOT8 mRNA (PMID 30611723)
- [GW 4064 co-treated with the compound] results in decreased expression of ACOT8 mRNA (PMID 30611723)
- Escin inhibits the reaction [[Palmitic Acid co-treated with the compound] results in decreased expression of ACOX1 mRNA] (PMID 36905866)
- [Farnesol analog co-treated with the compound] results in increased expression of ACOX1 mRNA (PMID 30611723)
- [Fenofibrate co-treated with the compound] results in increased expression of ACOX1 mRNA (PMID 24534255)
- [GW 4064 co-treated with the compound] results in decreased expression of ACOX1 mRNA (PMID 30611723)
- [GW 7647 co-treated with the compound] results in increased expression of ACOX1 mRNA (PMID 30611723)
- [muraglitazar co-treated with the compound] results in increased expression of ACOX1 mRNA (PMID 24534255)
- [Palmitic Acid co-treated with the compound] results in decreased expression of ACOX1 mRNA (PMID 36905866)
- [Rosiglitazone co-treated with the compound] results in increased expression of ACOX1 mRNA (PMID 24534255)
- [tesaglitazar co-treated with the compound] results in increased expression of ACOX1 mRNA (PMID 24534255)
- [GW 4064 co-treated with the compound] results in decreased expression of ACOX2 mRNA (PMID 30611723)
- [GW 7647 co-treated with the compound] results in decreased expression of ACOX2 mRNA (PMID 30611723)
- [Palmitic Acid co-treated with the compound] affects the expression of ACSL1 mRNA (PMID 30547786)
- [Palmitic Acid co-treated with the compound co-treated with TNF protein] affects the expression of ACSL1 mRNA (PMID 30547786)
- [GW 4064 co-treated with the compound] results in decreased expression of ACSL3 mRNA (PMID 30611723)
- [Farnesol analog co-treated with the compound] results in increased expression of ACSL4 mRNA (PMID 30611723)
- [GW 4064 co-treated with the compound] results in decreased expression of ACSL4 mRNA (PMID 30611723)
- [GW 7647 co-treated with the compound] results in increased expression of ACSL4 mRNA (PMID 30611723)
- [Palmitic Acid co-treated with the compound co-treated with TNF protein] results in increased expression of ACSL4 mRNA (PMID 30547786)
- [6-(4-chlorophenyl)imidazo(2,1-b)(1,3)thiazole-5-carbaldehyde O-(3,4-dichlorobenzyl)oxime co-treated with the compound] results in increased expression of ACSL5 mRNA (PMID 30611723)
- [Farnesol analog co-treated with the compound] results in increased expression of ACSL5 mRNA (PMID 30611723)
- [GW 7647 co-treated with the compound] results in increased expression of ACSL5 mRNA (PMID 30611723)
- [the compound co-treated with Palmitic Acid] results in increased expression of ACTA2 mRNA (PMID 26187275)
- lactucin inhibits the reaction [[[Palmitic Acid co-treated with the compound] results in increased abundance of Fatty Acids, Nonesterified] which results in increased expression of ADAM17 mRNA] (PMID 36055749)
- [[Palmitic Acid co-treated with the compound] results in increased abundance of Fatty Acids, Nonesterified] which results in increased expression of ADAM17 mRNA (PMID 36055749)
- [Farnesol analog co-treated with the compound] results in decreased expression of AGPAT1 mRNA (PMID 30611723)
- [GW 4064 co-treated with the compound] results in decreased expression of AGPAT1 mRNA (PMID 30611723)
- [6-(4-chlorophenyl)imidazo(2,1-b)(1,3)thiazole-5-carbaldehyde O-(3,4-dichlorobenzyl)oxime co-treated with the compound] results in increased expression of AGPAT2 mRNA (PMID 30611723)
- [GW 7647 co-treated with the compound] results in increased expression of AGPAT2 mRNA (PMID 30611723)
- [Palmitic Acid co-treated with the compound] affects the expression of AGPAT2 mRNA (PMID 30547786)
- [Palmitic Acid co-treated with the compound co-treated with TNF protein] affects the expression of AGPAT2 mRNA (PMID 30547786)
- [Palmitic Acid co-treated with the compound co-treated with TNF protein] affects the expression of AGPAT5 mRNA (PMID 30547786)
- the compound inhibits the reaction [Particulate Matter affects the localization of AHR protein] (PMID 38456238)
- [Palmitic Acid co-treated with the compound] affects the expression of AHR mRNA (PMID 30547786)
- [Palmitic Acid co-treated with the compound co-treated with TNF protein] affects the expression of AHR mRNA (PMID 30547786)
- 6-chloro-2,3,4,9-tetrahydro-1H-carbazole-1-carboxamide inhibits the reaction [NAD inhibits the reaction [the compound results in decreased phosphorylation of AKT1 protein]] (PMID 25536389)
- 6-chloro-2,3,4,9-tetrahydro-1H-carbazole-1-carboxamide inhibits the reaction [N-(oxo-5,6-dihydrophenanthridin-2-yl)-N,N-dimethylacetamide hydrochloride inhibits the reaction [the compound results in decreased phosphorylation of AKT1 protein]] (PMID 25536389)
- AKT1 protein promotes the reaction [the compound results in decreased expression of AKT1 mRNA] (PMID 26539118, 26539118)
- NAD inhibits the reaction [the compound results in decreased phosphorylation of AKT1 protein] (PMID 25536389)
- [N-(oxo-5,6-dihydrophenanthridin-2-yl)-N,N-dimethylacetamide hydrochloride co-treated with NAD] inhibits the reaction [the compound results in decreased phosphorylation of AKT1 protein] (PMID 25536389)
- N-(oxo-5,6-dihydrophenanthridin-2-yl)-N,N-dimethylacetamide hydrochloride inhibits the reaction [the compound results in decreased phosphorylation of AKT1 protein] (PMID 25536389)
- nuciferine inhibits the reaction [the compound results in decreased expression of AKT1 mRNA] (PMID 26539118)
- PARP1 protein affects the reaction [the compound results in decreased phosphorylation of AKT1 protein] (PMID 25536389)
- ALB protein binds to the compound (PMID 25451573)
- [ALB protein binds to the compound] promotes the reaction [ALB protein results in increased reduction of Dithionitrobenzoic Acid] (PMID 25451573)
- [ALB protein binds to the compound] promotes the reaction [Pyruvaldehyde results in increased oxidation of ALB protein] (PMID 25451573)
- [ALB protein modified form binds to the compound] which results in decreased reduction of Dithionitrobenzoic Acid (PMID 25451573)
- Coptidis rhizoma extract inhibits the reaction [[the compound co-treated with Palmitic Acid] results in increased expression of ALB protein] (PMID 38103844)
- [the compound co-treated with muraglitazar] results in increased expression of ALB mRNA (PMID 24534255)
- [the compound co-treated with Palmitic Acid] results in increased expression of ALB protein (PMID 38103844)
- [the compound co-treated with Rosiglitazone] results in increased expression of ALB mRNA (PMID 24534255)
- [the compound co-treated with tesaglitazar] results in increased expression of ALB mRNA (PMID 24534255)
- Quercetin inhibits the reaction [the compound results in decreased secretion of ALB protein] (PMID 23348005)
- Silymarin inhibits the reaction [the compound results in decreased secretion of ALB protein] (PMID 23348005)
- Vitamin E inhibits the reaction [the compound results in decreased secretion of ALB protein] (PMID 23348005)
- [Palmitic Acid co-treated with the compound co-treated with TNF protein] results in increased expression of ANGPTL4 mRNA (PMID 30547786)
- [Palmitic Acid co-treated with the compound] results in increased expression of ANGPTL4 mRNA (PMID 30547786)
- [Palmitic Acid co-treated with the compound] affects the expression of ANXA2 mRNA (PMID 30547786)
- [Palmitic Acid co-treated with the compound co-treated with TNF protein] results in increased expression of ANXA2 mRNA (PMID 30547786)
- [6-(4-chlorophenyl)imidazo(2,1-b)(1,3)thiazole-5-carbaldehyde O-(3,4-dichlorobenzyl)oxime co-treated with the compound] results in increased expression of APOA5 mRNA (PMID 30611723)
- [Farnesol analog co-treated with the compound] results in increased expression of APOA5 mRNA (PMID 30611723)
- [GW 4064 co-treated with the compound] results in increased expression of APOA5 mRNA (PMID 30611723)
- [GW 7647 co-treated with the compound] results in increased expression of APOA5 mRNA (PMID 30611723)
- [6-(4-chlorophenyl)imidazo(2,1-b)(1,3)thiazole-5-carbaldehyde O-(3,4-dichlorobenzyl)oxime co-treated with the compound] results in decreased expression of APOB mRNA (PMID 30611723)
- Bezafibrate inhibits the reaction [the compound results in increased expression of APOB protein] (PMID 12048068)
- [Eicosapentaenoic Acid co-treated with Docosahexaenoic Acids co-treated with the compound co-treated with Folic Acid co-treated with Vitamin B 6 co-treated with Vitamin E] results in decreased expression of APOB protein (PMID 17237316)
- [GW 4064 co-treated with the compound] results in decreased expression of APOB mRNA (PMID 30611723)
- [GW 7647 co-treated with the compound] results in decreased expression of APOB mRNA (PMID 30611723)
- the compound inhibits the reaction [Glucosamine results in decreased secretion of APOB protein] (PMID 15618547)
- the compound results in increased expression of and results in increased secretion of APOB protein (PMID 19383982)
- [the compound co-treated with muraglitazar] results in increased expression of APOC3 mRNA (PMID 24534255)
- [the compound co-treated with Rosiglitazone] results in increased expression of APOC3 mRNA (PMID 24534255)
- [the compound co-treated with tesaglitazar] results in increased expression of APOC3 mRNA (PMID 24534255)
- [6-(4-chlorophenyl)imidazo(2,1-b)(1,3)thiazole-5-carbaldehyde O-(3,4-dichlorobenzyl)oxime co-treated with the compound] results in decreased expression of APOC4 mRNA (PMID 30611723)
- [GW 4064 co-treated with the compound] results in decreased expression of APOC4 mRNA (PMID 30611723)
- [GW 7647 co-treated with the compound] results in decreased expression of APOC4 mRNA (PMID 30611723)
- [GW 4064 co-treated with the compound] results in decreased expression of APOE mRNA (PMID 30611723)
- [GW 7647 co-treated with the compound] results in decreased expression of APOE mRNA (PMID 30611723)
- [Palmitic Acid co-treated with the compound] affects the expression of ARG1 mRNA (PMID 30547786)
- [Palmitic Acid co-treated with the compound co-treated with TNF protein] affects the expression of ARG1 mRNA (PMID 30547786)
- 3-N-1(spermine)-7, 24-dihydroxy-5-cholestane 24-sulfate inhibits the reaction [[Palmitic Acid co-treated with the compound] results in increased expression of ATF6 mRNA] (PMID 32369900)
- [Palmitic Acid co-treated with the compound] results in increased expression of ATF6 mRNA (PMID 32369900)
- Escin inhibits the reaction [[Palmitic Acid co-treated with the compound] results in decreased expression of ATG5 protein] (PMID 36905866)
- [Palmitic Acid co-treated with the compound] results in decreased expression of ATG5 protein (PMID 36905866)
- Escin inhibits the reaction [[Palmitic Acid co-treated with the compound] results in decreased expression of ATG7 protein] (PMID 36905866)
- [Palmitic Acid co-treated with the compound] results in decreased expression of ATG7 protein (PMID 36905866)
- [Palmitic Acid co-treated with the compound] affects the expression of B4GALT5 mRNA (PMID 30547786)
- [Palmitic Acid co-treated with the compound co-treated with TNF protein] affects the expression of B4GALT5 mRNA (PMID 30547786)
- 3-N-1(spermine)-7, 24-dihydroxy-5-cholestane 24-sulfate inhibits the reaction [[Palmitic Acid co-treated with the compound] results in increased expression of BAX mRNA] (PMID 32369900)
- [Palmitic Acid co-treated with the compound] results in increased expression of BAX mRNA (PMID 32369900)
- 3-N-1(spermine)-7, 24-dihydroxy-5-cholestane 24-sulfate inhibits the reaction [[Palmitic Acid co-treated with the compound] results in decreased expression of BCL2 mRNA] (PMID 32369900)
- [Palmitic Acid co-treated with the compound] results in decreased expression of BCL2 mRNA (PMID 32369900)
- 3-N-1(spermine)-7, 24-dihydroxy-5-cholestane 24-sulfate inhibits the reaction [[Palmitic Acid co-treated with the compound] results in increased expression of CASP3 mRNA] (PMID 32369900)
- [Palmitic Acid co-treated with the compound] results in increased expression of CASP3 mRNA (PMID 32369900)
- 3-N-1(spermine)-7, 24-dihydroxy-5-cholestane 24-sulfate inhibits the reaction [[Palmitic Acid co-treated with the compound] results in increased expression of CASP9 mRNA] (PMID 32369900)
- [Palmitic Acid co-treated with the compound] results in increased expression of CASP9 mRNA (PMID 32369900)
- [Palmitic Acid co-treated with the compound co-treated with TNF protein] affects the expression of CAT mRNA (PMID 30547786)
- Quercetin inhibits the reaction [the compound results in decreased activity of CAT protein] (PMID 23348005)
- Silymarin inhibits the reaction [the compound results in decreased activity of CAT protein] (PMID 23348005)
- Vitamin E inhibits the reaction [the compound results in decreased activity of CAT protein] (PMID 23348005)
- [Palmitic Acid co-treated with the compound] affects the expression of CAV2 mRNA (PMID 30547786)
- [6-(4-chlorophenyl)imidazo(2,1-b)(1,3)thiazole-5-carbaldehyde O-(3,4-dichlorobenzyl)oxime co-treated with the compound] results in increased expression of CD36 mRNA (PMID 30611723)
- Coptidis rhizoma extract inhibits the reaction [[the compound co-treated with Palmitic Acid] results in increased expression of CD36 mRNA] (PMID 38103844)
- [GW 4064 co-treated with the compound] results in increased expression of CD36 mRNA (PMID 30611723)
- [GW 7647 co-treated with the compound] results in increased expression of CD36 mRNA (PMID 30611723)
- isosilybin inhibits the reaction [[the compound co-treated with Palmitic Acid] results in increased expression of CD36 mRNA] (PMID 36347319)
- [the compound co-treated with Palmitic Acid] results in increased expression of CD36 mRNA (PMID 36347319, 38103844)
- [Tamoxifen co-treated with the compound] results in increased expression of CD36 mRNA (PMID 38191086)
- 3-N-1(spermine)-7, 24-dihydroxy-5-cholestane 24-sulfate inhibits the reaction [[Palmitic Acid co-treated with the compound] results in increased expression of CDKN1A mRNA] (PMID 32369900)
- [Palmitic Acid co-treated with the compound] results in increased expression of CDKN1A mRNA (PMID 32369900)
- [Palmitic Acid co-treated with the compound co-treated with TNF protein] results in increased expression of CIDEC protein (PMID 30547786)
- [Palmitic Acid co-treated with the compound] results in increased expression of CIDEC mRNA (PMID 30547786)
- [the compound co-treated with Palmitic Acid] results in decreased expression of COL1A1 mRNA (PMID 26187275)
- Sorafenib inhibits the reaction [the compound results in increased expression of COL1A1 mRNA] (PMID 32918399)
- [GW 4064 co-treated with the compound] results in decreased expression of COX10 mRNA (PMID 30611723)
- Bezafibrate promotes the reaction [the compound results in increased expression of CPT1A mRNA] (PMID 24534255)
- [Farnesol analog co-treated with the compound] results in increased expression of CPT1A mRNA (PMID 30611723)
- Fenofibrate promotes the reaction [the compound results in increased expression of CPT1A mRNA] (PMID 24534255)
- [GW 4064 co-treated with the compound] results in decreased expression of CPT1A mRNA (PMID 30611723)
- [GW 7647 co-treated with the compound] results in increased expression of CPT1A mRNA (PMID 30611723)
- isosilybin promotes the reaction [[the compound co-treated with Palmitic Acid] results in increased expression of CPT1A mRNA] (PMID 36347319)
- muraglitazar promotes the reaction [the compound results in increased expression of CPT1A mRNA] (PMID 24534255)
- [the compound co-treated with Palmitic Acid] results in increased expression of CPT1A mRNA (PMID 36347319)
- [Palmitic Acid co-treated with the compound co-treated with TNF protein] results in decreased expression of CPT1A protein (PMID 30547786)
- [Palmitic Acid co-treated with the compound co-treated with TNF protein] results in increased expression of CPT1A mRNA (PMID 30547786)
- [Palmitic Acid co-treated with the compound] results in decreased expression of CPT1A protein (PMID 30547786)
- [Palmitic Acid co-treated with the compound] results in increased expression of CPT1A mRNA (PMID 30547786, 39778647)
- Rosiglitazone promotes the reaction [the compound results in increased expression of CPT1A mRNA] (PMID 24534255)
- Sorafenib inhibits the reaction [the compound results in decreased expression of CPT1A mRNA] (PMID 32918399)
- tesaglitazar promotes the reaction [the compound results in increased expression of CPT1A mRNA] (PMID 24534255)
- [6-(4-chlorophenyl)imidazo(2,1-b)(1,3)thiazole-5-carbaldehyde O-(3,4-dichlorobenzyl)oxime co-treated with the compound] results in decreased expression of CPT2 mRNA (PMID 30611723)
- Escin inhibits the reaction [[Palmitic Acid co-treated with the compound] results in decreased expression of CPT2 mRNA] (PMID 36905866)
- [GW 4064 co-treated with the compound] results in decreased expression of CPT2 mRNA (PMID 30611723)
- [GW 7647 co-treated with the compound] results in increased expression of CPT2 mRNA (PMID 30611723)
- [muraglitazar co-treated with the compound] results in increased expression of CPT2 mRNA (PMID 24534255)
- [the compound co-treated with Bezafibrate] results in increased expression of CPT2 mRNA (PMID 24534255)
- [the compound co-treated with Fenofibrate] results in increased expression of CPT2 mRNA (PMID 24534255)
- [the compound co-treated with tesaglitazar] results in increased expression of CPT2 mRNA (PMID 24534255)
- [Palmitic Acid co-treated with the compound] results in decreased expression of CPT2 mRNA (PMID 36905866)
- [Rosiglitazone co-treated with the compound] results in increased expression of CPT2 mRNA (PMID 24534255)

Compound: Oleic Acid (MeSH D019301)
